A KEGG ortholog group

Pathways:
- ABC transporters (map02010)

Functional classification:
- KEGG Orthology (KO) > Brite Hierarchies > Protein families: signaling and cellular processes > Transporters
- Transporters > ABC transporters, prokaryotic type > Saccharide, polyol, and lipid transporters > Inositol transporter

The ortholog described above: inositol transport system substrate-binding protein
KEGG ortholog K17213

Cross-references:
- COG: COG1879
- TC: 3.A.1.2

References:
- Boutte CC et al. Genetic and computational identification of a conserved bacterial metabolic module. PLoS Genet 4:e1000310 (2008) doi:10.1371/journal.pgen.1000310
- Deshusses J and Belet M. Purification and properties of the myo-inositol-binding protein from a Pseudomonas sp. J Bacteriol 159:179-83 (1984) PMID:6735978
